flavin biosynthesis II (archaea) in Acinetobacter baylyi ADP1
Subsystem of OptFlux repository model iAbaylyiV4, a genome-scale metabolic model of Acinetobacter baylyi ADP1. It holds 5 reactions and 5 genes.
The model file names no subsystems; reactions are grouped by the subsystem or pathway that their identifiers have in BiGG, VMH, KEGG or MetaCyc, so a group may be only a fragment of its pathway.

reaction | equation | compartment | EC | gene rule | PMID
3,4-dihydroxy-2-butanone-4-phosphate synthase | ribulose-5-phosphate <-> formate + 3,4-dihydroxy-2-butanone-4-p | cytosol | - | ribB [ACIAD2913] or ribBA [ACIAD3570] | -
lumazine synthase | 5-amino-6-ribitylamino-2,4(1h,3h)-pyrimidinedione + 3,4-dihydroxy-2-butanone-4-p -> phosphate + 6,7-dimethyl-8-(1-d-ribityl)lumazine + 2 h2o | cytosol | - | ribH [ACIAD3571] | -
riboflavin synthase | 2 6,7-dimethyl-8-(1-d-ribityl)lumazine <-> 5-amino-6-ribitylamino-2,4(1h,3h)-pyrimidinedione + riboflavin | cytosol | - | ACIAD_RS01175 [ACIAD0249] | -
pyrimidine phosphatase | 5-amino-2,6-dioxy-4-(5'-phosphoribitylamino)pyrimidine + h2o -> phosphate + 5-amino-6-ribitylamino-2,4(1h,3h)-pyrimidinedione | cytosol | - | - | -
fmn adenylyltransferase | fmn + atp <-> fad + pyrophosphate | cytosol | - | ribF [ACIAD0023] | -

Genes: ribB, ribBA, ACIAD_RS01175, ribH, ribF